Reaction: 4-tert-Butylcatechol (MNXM164320) + 4-(tert-Butyl)benzo-1,2-quinone (MNXM166299) + O2 (MNXM735438) = 2 H2O (WATER)
Not balanced or not checked.

The same reaction in each source database:
- SABIO-RK: O2 + 4-(tert-Butyl)benzo-1,2-quinone + 4-tert-Butylcatechol = 2 H2O

Names: tyrosinase
EC numbers: 1.14.18.1 (tyrosinase)
Source identifiers: SABIO-RK 6992
MetaNetX MNXR133108
